MNXR155428: Transport of CysAspPhe, Extracellular

Reaction: PMF (MNXM01) [side 1] + Cystyl-Aspartyl-Phenylalanine (MNXM744676) [side 1] = PMF (MNXM01) [side 2] + Cystyl-Aspartyl-Phenylalanine (MNXM744676) [side 2]
Mass and charge balanced. Transport between compartments.
Compounds:
- PMF (MNXM01; mnx:PMF), H, charge 1, SMILES [H+]
- Cystyl-Aspartyl-Phenylalanine (MNXM744676; biggM:cysaspphe), C16H20N3O6S, charge -1, SMILES N[C@H](CS)C(=O)N[C@@H](CC(=O)[O-])C(=O)N[C@H](CC1=CC=CC=C1)C(=O)O

The same reaction in each source database:
- BiGG CYSASPPHEt (Transport of CysAspPhe, Extracellular): H+ [cytosol] + Cystyl-Aspartyl-Phenylalanine [cytosol] = H+ [extracellular] + Cystyl-Aspartyl-Phenylalanine [extracellular]
- VMH CYSASPPHEt: h [extracellular] + Cystyl-Aspartyl-Phenylalanine [extracellular] => h [cytosol] + Cystyl-Aspartyl-Phenylalanine [cytosol]
